An Occludin-Focal Adhesion Kinase Protein Complex at the Blood-Testis Barrier: A Study Using the Cadmium Model.
An Occludin-Focal Adhesion Kinase Protein Complex at the Blood-Testis Barrier: A Study Using the Cadmium Model. Erica R. Siu, et al. Endocrinology. 2009 Jul;150(7):3336-3344. PMC2703538, F6

A schematic drawing illustrating that the occludin/ZO-1/FAK is a regulatory protein complex that mediates CdCl2-induced BTB disruption, which is likely used by the testis to restructure BTB at stages VIII–IX of the epithelial cycle to facilitate the passage of primary leptotene spermatocytes. Top panel, The BTB “closed” wherein the occludin/ZO-1/FAK protein complexes between apposing Sertoli cells at the site they interact with each other to confer the TJ barrier. Middle panel, After treatment of Sertoli cells with CdCl2, FAK alters the phosphorylation status of occludin (and/or ZO-1), causing the mislocalization of the complex from the cell-cell interface, likely via a clathrin-mediated endocytic pathway, perhaps targeted to endosome-mediated intracellular degradation, destabilizing the BTB; thereby the BTB “opened” as shown in the lower panel. CdCl2 also induced disruption of actin filaments as reported herein.

Text mining of the figure suggests these Homo sapiens genes: ACTA2, CLTC, CLTA, ACTA1, ACTC1, PTK2, CD2, ACTB, ACTG2, CLTB, ACTG1
